Organism: Homo sapiens
Source: HTRIdb
Content: experimentally verified transcription factor binding to human genes, grouped by technique and paper

Avidin/Biotin-conjugated DNA Binding Assay, PMID 12057991 (1):
- PTGS2 (prostaglandin-endoperoxide synthase 2)

Electrophoretic Mobility Shift Assay, PMID 16497991 (1):
- NOS3 (nitric oxide synthase 3)

Electrophoretic Mobility Shift Assay, PMID 18641343 (1):
IFNG

Electrophoretic Mobility Shift Assay, PMID 20581861 (1):
- ATF3 (activating transcription factor 3)

Transcription factor: ATF2 (activating transcription factor 2)
